Miao2010 - Innate and adaptive immune responses to primary Influenza A Virus infection (BioModels BIOMD0000000546, file BIOMD0000000546_url model1.xml)

Organism: Murinae; Influenza A virus (A/X-31(H3N2))
Publication: PMID 20410284
Annotated as: DOID:8469, GO:0002250, GO:0045087

Miao2010 - Innate and adaptive immune responses to primary Influenza A Virus infection

This model is described in the article:

Miao H, Hollenbaugh JA, Zand MS, Holden-Wiltse J, Mosmann TR, Perelson AS, Wu H, Topham DJ.
J. Virol. 2010 Jul; 84(13): 6687-6698

Abstract:

Seasonal and pandemic influenza A virus (IAV) continues to be a public health threat. However, we lack a detailed and quantitative understanding of the immune response kinetics to IAV infection and which biological parameters most strongly influence infection outcomes. To address these issues, we use modeling approaches combined with experimental data to quantitatively investigate the innate and adaptive immune responses to primary IAV infection. Mathematical models were developed to describe the dynamic interactions between target (epithelial) cells, influenza virus, cytotoxic T lymphocytes (CTLs), and virus-specific IgG and IgM. IAV and immune kinetic parameters were estimated by fitting models to a large data set obtained from primary H3N2 IAV infection of 340 mice. Prior to a detectable virus-specific immune response (before day 5), the estimated half-life of infected epithelial cells is approximately 1.2 days, and the half-life of free infectious IAV is approximately 4 h. During the adaptive immune response (after day 5), the average half-life of infected epithelial cells is approximately 0.5 days, and the average half-life of free infectious virus is approximately 1.8 min. During the adaptive phase, model fitting confirms that CD8(+) CTLs are crucial for limiting infected cells, while virus-specific IgM regulates free IAV levels. This may imply that CD4 T cells and class-switched IgG antibodies are more relevant for generating IAV-specific memory and preventing future infection via a more rapid secondary immune response. Also, simulation studies were performed to understand the relative contributions of biological parameters to IAV clearance. This study provides a basis to better understand and predict influenza virus immunity.

Publication: Quantifying the early immune response and adaptive immune response kinetics in mice infected with influenza A virus. | Miao H, Hollenbaugh JA, Zand MS, Holden-Wiltse J, Mosmann TR, Perelson AS, Wu H, Topham DJ | Journal of virology , 7/ 2010 , Volume 84 , pages: 6687-6698 , PubMed ID: 20410284 | Department of Biostatistics and Computational Biology, University of Rochester, Rochester, New York 146421, USA. | Seasonal and pandemic influenza A virus (IAV) continues to be a public health threat. However, we lack a detailed and quantitative understanding of the immune response kinetics to IAV infection and which biological parameters most strongly influence infection outcomes. To address these issues, we use modeling approaches combined with experimental data to quantitatively investigate the innate and adaptive immune responses to primary IAV infection. Mathematical models were developed to describe the dynamic interactions between target (epithelial) cells, influenza virus, cytotoxic T lymphocytes (CTLs), and virus-specific IgG and IgM. IAV and immune kinetic parameters were estimated by fitting models to a large data set obtained from primary H3N2 IAV infection of 340 mice. Prior to a detectable virus-specific immune response (before day 5), the estimated half-life of infected epithelial cells is approximately 1.2 days, and the half-life of free infectious IAV is approximately 4 h. During the adaptive immune response (after day 5), the average half-life of infected epithelial cells is approximately 0.5 days, and the average half-life of free infectious virus is approximately 1.8 min. During the adaptive phase, model fitting confirms that CD8(+) CTLs are crucial for limiting infected cells, while virus-specific IgM regulates free IAV levels. This may imply that CD4 T cells and class-switched IgG antibodies are more relevant for generating IAV-specific memory and preventing future infection via a more rapid secondary immune response. Also, simulation studies were performed to understand the relative contributions of biological parameters to IAV clearance. This study provides a basis to better understand and predict influenza virus immunity.

Compartments: default (size 1) FMA:7195

Species
- Ep: symbol s1; protein; initial 580000; FMA:66768. Initial no. of uninfected and infectible epithelial cells per lung
- Eps: symbol s2; protein; initial 0; FMA:66768. This entity is refered as Ep* in the paper. Infected epithelial cells per lung.
- V: symbol s3; protein; initial 1000. Infective viral titer (EID50/ml)

Reactions
1. re1 Viral Infection of epithelial cells: Ep => Eps
   trigger (required activator): V
   rate = default * Function_for_re1_1_0(beta_a, default, s1, s3)
2. re3 Growth of uninfected epithelial cells: (nothing) => Ep
   rate = default * Function_for_re3(rho_E, s1)
3. re5 Death of infected epithelial cells: Eps => (nothing)
   rate = default * delta_Es * s2
4. re6 Viral Clearance: V => (nothing)
   rate = default * c_V * s3
5. re7 Production of virus from infected epithelial cells: (nothing) => V
   trigger (required activator): Eps
   rate = default * Function_for_re7(pi_a, s2)
6. re4 Killing of Infected Epithelial cells by Te Cells: Eps => (nothing)
   rate = default * Function_for_re4_Killing_of_Infected_Epithelial_cells_by_Te_Cells(k_E, s2, T_E_T)
7. re8 Neutralization of virus by IgG: V => (nothing)
   rate = default * Function_for_re8_neutralization_by_IgG(k_VG, s3, A_G_T)
8. re9 Neutralization of virus by IgM: V => (nothing)
   rate = default * Function_for_re9_neutralization_by_IgM(k_VM, s3, A_M_T)

Functions
- Function_for_re9_neutralization_by_IgM(Kvm, V, Am) = Kvm * V * Am
- Function_for_re8_neutralization_by_IgG(Kvg, V, Ag) = Kvg * V * Ag
- Function_for_re4_Killing_of_Infected_Epithelial_cells_by_Te_Cells(ke, Eps, Te) = ke * Eps * Te
- Function_for_re7(pi_a, s2) = pi_a * s2
- Function_for_re1_1_0(beta_a, default, s1, s3) = beta_a * s1 * s3 * default
- Function_for_re3(rho_E, s1) = rho_E * s1

Parameters
rho_E = 6.2e-08 mol; beta_a = 1e-06 mol; delta_Es = 0.6 mol; pi_a = 100 mol; c_V = 4.2 mol; k_E = 0; k_VG = 0; k_VM = 0; T_E_T (T_E(T)) = 0; A_G_T (A_G(T)) = 0; A_M_T (A_M(T)) = 0